Type: protein
Organism: Homo sapiens

Curated causal relations that act on it:
CEBPA (CCAAT/enhancer-binding protein alpha) increases the expression of [this protein] by transcriptional regulation (indirect).
  Evidence (PMID 20924107; Homo sapiens): We show here that C/EBPα interacts with a functional C/EBP binding site in the Gfi-1 5'-flanking region and enhances the promoter activity of Gfi-1.

ETS1 (Protein C-ets-1) down-regulates the activity of [this protein] by binding.
  Evidence (PMID 17213822; Homo sapiens, HEK-293T cell): Co-immunoprecipitation analyses and glutathione-S-transferase pull-down assays revealed that ETS1 bound directly to [this protein] via its Ets domain, and [this protein] bound to ETS1 via its zinc-finger domain. Luciferase (Luc) assays using artificial reporters showed that [this protein] repressed ETS1-mediated transcriptional activation and ETS1 repressed [this protein]-mediated transcriptional activation, in a dose-dependent manner.

GSK3B (Glycogen synthase kinase-3 beta) destabilizes [this protein] by phosphorylation at Ser94 (EDFWRPPsPSASPAS), Ser98 (RPPSPSAsPASEKSM).
  Evidence (PMID 31289136; Homo sapiens, gastric cancer cell): GSK3β-mediated [this protein] S94/S98 phosphorylation triggered its interaction with FBXW7, resulting in SCFFBXW7-mediated ubiquitination and degradation.

SCF-FBW7 (complex: SKP1, CUL1, FBXW7) destabilizes [this protein] by polyubiquitination.
  Evidence (PMID 31289136; Homo sapiens, gastric cancer cell): GSK3β-mediated [this protein] S94/S98 phosphorylation triggered its interaction with FBXW7, resulting in SCFFBXW7-mediated ubiquitination and degradation.

miR-155 (microRNA) represses the expression of [this protein] by post transcriptional regulation.
  Evidence (PMID 24708856; Homo sapiens): We found overexpression of miR-155 led to increase in cJUN, FOS and TRIB2, and decrease in MEIS1, [this protein], cMYC and JARID2.

EGR2 (E3 SUMO-protein ligase EGR2) represses the expression of [this protein] by transcriptional regulation (indirect).
  Evidence (PMID 16923394; Mus musculus): Impairing Egr-2 or Nab-2 induction resulted in sustained expression of Gfi-1, demonstrating that Egr-2 and Nab-2 negatively regulate Gfi-1 expression . Importantly, the Gfi-1 promoter was repressed via the Egr site by coexpression of Egr-2 and Nab-2. Thus, Egr-2 and Nab-2 directly repress the Gfi-1 gene.

NAB2 (NGFI-A-binding protein 2) represses the expression of [this protein] by transcriptional regulation (indirect).
  Evidence (PMID 16923394; Mus musculus): Impairing Egr-2 or Nab-2 induction resulted in sustained expression of Gfi-1, demonstrating that Egr-2 and Nab-2 negatively regulate Gfi-1 expression . Importantly, the Gfi-1 promoter was repressed via the Egr site by coexpression of Egr-2 and Nab-2. Thus, Egr-2 and Nab-2 directly repress the Gfi-1 gene.

Regulated entity: GFI1
Identifier: Q99684
Protein name: Zinc finger protein Gfi-1